Biosynthesis of arsinothricin in Burkholderia gladioli

Organism: Burkholderia gladioli (NCBI taxon 28095)
Biosynthetic class: other
Locus: JAGSIB010000059.1, positions 15759-20095. Evidence linking the locus to the compound: Knock-out studies
Annotation: completeness unknown, quality questionable.

Compounds
- arsinothricin: SMILES C[As](=O)(O)CCC(N)C(=O)O; database ids npatlas:NPA032834

Genes, in cluster order
- BurGSRB05_34900 (MBW5287221.1): radical SAM protein. predicted role: biosynthetic, additional; domains PF04055
- BurGSRB05_34905 (MBW5287222.1): methyltransferase domain-containing protein. predicted role: biosynthetic, additional; domains PCMT
- BurGSRB05_34910 (MBW5287223.1): GntP family permease
- BurGSRB05_34915 (MBW5287224.1): helix-turn-helix transcriptional regulator

References: PMID 34378964